Pathway figure: Proposed FRAlpha-mediated endocytosis and signaling pathways in cells
Paper: Folate receptor alpha for cancer therapy: an antibody and antibody-drug conjugate target coming of age. Yi Liu, et al. MAbs. 2025 Mar 5;17(1). PMC11901361, F2
Text mining of the figure suggests these Homo sapiens genes: STAT3, CDH1, GPI, TP53

Caption: Proposed FRα-mediated endocytosis and signaling pathways in cells. GPI-anchored FRα is invaginated into caveolae vesicles and forms early-to-late endosomes, which undergo increasing acidification and subsequent fusion with lysosomes to release non-anchoring FRα and folate/drugs. Alternatively, the GPI-anchored FRα is recycled from late endosomes to cell membrane. Proposed signaling pathways associated with FRα are presented in ①-④. ①The GPI-specific phospholipase D cuts off the GPI anchor of FRα in lysosomes, resulting in the free FRα translocating into nucleus and acting as a transcription factor. ②FRα physically interacts with the Progesterone Receptor (PR) and the cellular proto-oncogene tyrosine-protein kinase (cSrc) in a trimeric complex. cSrc auto-phosphorylates to activate itself and promotes the phospho-activation of ERK. Activated ERK induces the transcription of TP53 to regulate cell cycle progression. ③Folate binding to FRα can induce the activation of the JAK/STAT3 signaling pathway via the gp130 co-receptor, leading to cell proliferation. ④FRα may upregulate the expression of cell-cell adhesion molecule E-cadherin to promote cell migration. Created with BioRender.com. Abbreviations: FRα, folate receptor alpha; GPI, glycosylphosphatidylinositol; RFC, reduced folate carrier; PCFT, proton-coupled folate transporter; PR, progesterone receptor; JAK, Janus kinase; cSrc, cellular proto-oncogene tyrosine-protein kinase; STAT3, signal transducer and activator of transcription 3
